Dihydro-beta-Erythroidine
Bos taurus, Comparative Toxicogenomics Database, MeSH D004079

Interactions in context:
- Dihydro-beta-Erythroidine inhibits the reaction [epibatidine binds to [CHRNA3 protein binds to CHRNB4 protein]] (PMID 12770692)
